Organism: Arabidopsis thaliana
Source: ATRM (Arabidopsis Transcriptional Regulatory Map)

Activated targets (1):
- AT5G56110, myb domain protein 103: PMID 18397379

Regulon: TDF1 regulon
Regulator gene: AT3G28470, Duplicated homeodomain-like superfamily protein
